NFE2 (nuclear factor, erythroid 2)
Homo sapiens, HTRIdb

Content: experimentally verified transcription factor binding to human genes, grouped by technique and paper

Chromatin Immunoprecipitation, PMID 11956185 (1):
- TBXAS1 (thromboxane A synthase 1)

Chromatin Immunoprecipitation, PMID 16478829 (1):
- AKR1C2 (aldo-keto reductase family 1 member C2)

Chromatin Immunoprecipitation, PMID 21232177 (1):
- AHSP (alpha hemoglobin stabilizing protein)

Electrophoretic Mobility Shift Assay, PMID 18698092 (1):
TBXA2R
